CTDNEP1
Organism: Homo sapiens
Modification: phosphorylation
Protein name: CTD nuclear envelope phosphatase 1

Substrates and sites (the sources may list a subunit or partner of the modifying enzyme):
1. LPIN1: Ser106 [SIGNOR; PMID 17420445]